Reaction: NADH + (E)-2-pentenal = pentan-1-ol + NAD(+)
Not balanced or not checked.
Compounds:
- NADH (MNXM10; chebi:57945), C21H27N7O14P2, charge -2, SMILES NC(=O)C1=CN([C@@H]2O[C@H](COP(=O)([O-])OP(=O)([O-])OC[C@H]3O[C@@H](N4C=NC5=C4N=CN=C5N)[C@H](O)[C@@H]3O)[C@@H](O)[C@H]2O)C=CC1
- (E)-2-pentenal (MNXM728410; chebi:156100), C5H8O, charge 0, SMILES CC/C=C/C=O
- pentan-1-ol (MNXM12601; chebi:44884), C5H12O, charge 0, SMILES CCCCCO
- NAD(+) (MNXM8; chebi:57540), C21H26N7O14P2, charge -1, SMILES NC(=O)C1=CC=C[N+]([C@@H]2O[C@H](COP(=O)([O-])OP(=O)([O-])OC[C@H]3O[C@@H](N4C=NC5=C4N=CN=C5N)[C@H](O)[C@@H]3O)[C@@H](O)[C@H]2O)=C1

The same reaction in each source database:
- ModelSEED: NAD + 1-Pentanol = NADH + 3 H+ + (E)-2-penten-1-al

Names: alcohol dehydrogenase [NAD(P)+]; ALCOHOL-DEHYDROGENASE-NADP+-RXN.c.metaexp.CPD-13228_NAD_NADH_PENTANOL; alcohol dehydrogenase [NAD(P)]; alcohol:NAD(P)+ oxidoreductase; aldehyde reductase (NADPH/NADH); retinal reductase; alcohol dehydrogenase [NAD(P)(+)]
EC numbers: 1.1.1.71 (alcohol dehydrogenase [NAD(P)(+)])
Source identifiers: ModelSEED rxn35985
MetaNetX MNXR181320
